Kinetic measurements of one enzymatic reaction
Gallus gallus: alcohol dehydrogenase (NADP+) (EC 1.1.1.2). Source: Isolation and characterization of multiforms of aldehyde reductase in chicken kidney (PMID 6343086).
  - forward direction; tissue kidney; rate law Michaelis-Menten; pH 6, 25 °C; concentration(Dodecanal) 0 to 0.0002 M, concentration(NADPH) 8e-05 M, Vmax 1.267e-05 mol s^-1 g^-1, Km(Dodecanal) 0.00031 M

Reaction: H+ + NADPH + Dodecanal <-> NADP+ + 1-Dodecanol (SABIO-RK)
MetaNetX Reaction: MNXR129376
Rhea Reaction: 59449